SynGO synapse annotation of Shisa9
Organism: Mus musculus
Type: Gene Ontology causal activity model
Rationale: In Figure 4, Shisa9 is demonstrated to modulate the paired-pulse-ratio of AMPAR-mediated synaptic transmission. Using hippocampal CA1 (low Shisa9 expression) and dentage gyrus (high Shisa9 expression) cells from wildtype and knockout mice, combined with over-expression of Shisa9, Figure 4 demonstrates Shisa9 modulates the paired-pulse-ratio of AMPAR-mediated synaptic transmission. In Figure 1D, Shisa9 is shown to interact with AMPAR by IP+westernblot. In Figure 3, Shisa9 overexpression in Xenopus laevis oocytes modulates AMPAR mediated currents (figure's evidence from this model system not annotated in "evidence tracking").. Experimental description: paper literal; "We recorded from acute hippocampal brain slices of wild-type, CKAMP44-overexpressing, and knockout (KO) mice"
Gene products: Shisa9

Annotated activities:
1. activity of Shisa9 [PMID 20185686]
   part of: obsolete regulation of postsynaptic neurotransmitter receptor activity (occurs in glutamatergic synapse (part of hippocampal formation)) [PMID 20185686]